PSMD5: pathway-derived functional interactions
Reactome functional interaction network. Organism: Homo sapiens.

PSMD5 is functionally linked, without direction, to [same complex, shared input] ADRM1, PAAF1, PSMC1, PSMC2, PSMC3, PSMC4, PSMC5, PSMC6, PSMD1, PSMD10, PSMD11, PSMD12, PSMD13, PSMD14, PSMD2, PSMD3, PSMD4, PSMD6, PSMD7, PSMD8, SEM1.
PSMD5 is functionally linked, without direction, to [shared input] PSMA1, PSMA2, PSMA3, PSMA4, PSMA5, PSMA6, PSMA7, PSMA8, PSMB1, PSMB2, PSMB3, PSMB4, PSMB5, PSMB6, PSMB7, PSMD9, PSME4.